Pathway figure: Signaling pathway by which C2S NPs promote osteogenesis through an autophagy effect
Paper: The mTOR/ULK1 signaling pathway mediates the autophagy-promoting and osteogenic effects of dicalcium silicate nanoparticles. Wang Ruolan, et al. J Nanobiotechnology. 2020;18:119. PMC7457372, F6
Candidate Homo sapiens genes, from OCR of the figure and alias matching: MTOR, ULK1, SQSTM1, CTNNB1, ATG7, ATG3
Candidate Mus musculus genes, from OCR of the figure and alias matching: Mtor, Ulk1, Sqstm1, Ctnnb1, Atg7, Atg3

Caption: Signaling pathway by which C2S NPs promote osteogenesis through an autophagy effect. C2S NPs can enter the cell and be trafficked to autophagosomes to activate autophagy and further promote the osteogenic differentiation of MSCs in vitro and in vivo. C2S NPs can activate the mTOR/ULK1 signaling pathway to induce autophagy and activate the Wnt/β-catenin pathway to promote osteogenesis. C2S NPs can promote osteogenesis by activating autophagocytosis via the mTOR/ULK1 pathway
